trim32 (ZFIN:ZDB-GENE-060428-1)
GO-CAM causal activity model. Organism: Danio rerio.

Annotated activities:
- trim32 acts causally upstream of or within melanosome transport [mutant phenotype: PMID 16606853]
- trim32 acts causally upstream of or within gastrulation [mutant phenotype: PMID 20498079]
- trim32 acts causally upstream of or within pronephric duct morphogenesis [genetic interaction: PMID 24500717]
- trim32 acts causally upstream of or within Kupffer's vesicle development [mutant phenotype: PMID 19081074]